clpP
Bacillus subtilis 168, DBTBS 4.1

Genes
Genes Synonyms Direction Genome position Function COG ID
clpP yvdN + 3546234..3546827 COG0740OU

Operon evidence: Northern blotting (0.8 kb transcript)
Reference: Gerth U, et al. (1996), Gerth U, et al. (1998)
Comments: mRNA length not quite consistent with terminator position

Promoters

Binding factor Regulation Location Absolute position Binding seq.(cis-element) Experimental evidence
CtsR Negative -36:-20 3546165..3546181 TTTGACCTTTATTGACC Derre I, et al. (1999): GS FT
SigA Promoter -50:+20 3546151..3546220 AGGCCAGCTTTTTGTTTGACCTTTATTGACCAAAAATGTATCATGTAACTACATACTTACCTAAAAGGTG Gerth U, et al. (1998): PE HM
SigB Promoter -45:+19 3546087..3546150 CATACGATGGTTTGAACCCCTGTATTTTTGGGGAAAATGGGAAAAAGAGACGACTTTGCATATC Gerth U, et al. (1998): PE DB HM
Voelker U, et al. (1994): 2D PAGE

Terminator

Terminator sequence Absolute position Position from stop codon Free energy [kcal/mol] Downstream of
CACAACCTGCAAGAGCTGCGTCTCTTGCAGGTTTTTTTCATTTCAA
     >>>>>>>>>>>   <<<<<<<<<<<<
3546836..3546861
9..34
-17.7
clpP
